# Transcriptional regulatory protein QseB (qseB, b3025, UniProt P52076)

Organism: Escherichia coli K-12 MG1655
General function: transcription, DNA-templated
Specific function: Member of a two-component regulatory system QseB/QseC. Activates the flagella regulon by activating transcription of FlhDC. Currently it is not known whether this effect is direct or not.

## Gene Ontology
Function: core promoter sequence-specific DNA binding; cytoplasm; phosphorelay response regulator activity; positive regulation of gene expression; protein-DNA complex; quorum sensing; regulation of transcription, DNA-templated; response to metal ion; transcription, DNA-templated